MNXR159229: 2-lysophosphatidylcholine O-acyl transferase (22:6(4Z,7Z,10Z,13Z,16Z,19Z)/20:4(5Z,8Z,11Z,14Z))

Reaction: 1-22:6(4Z,7Z,10Z,13Z,16Z,19Z)-2-lysophosphatidylcholine + (5Z,8Z,11Z,14Z)-eicosatetraenoyl-CoA = Phosphatidylcholine(22:6(4Z,7Z,10Z,13Z,16Z,19Z)/20:4(5Z,8Z,11Z,14Z)) + CoA
Not balanced or not checked.
Compounds:
- 1-22:6(4Z,7Z,10Z,13Z,16Z,19Z)-2-lysophosphatidylcholine (MNXM1091655; biggM:1agpc226)
- (5Z,8Z,11Z,14Z)-eicosatetraenoyl-CoA (MNXM1104493; chebi:57368), C41H62N7O17P3S, charge -4, SMILES CCCCC/C=C\C/C=C\C/C=C\C/C=C\CCCC(=O)SCCNC(=O)CCNC(=O)[C@H](O)C(C)(C)COP(=O)([O-])OP(=O)([O-])OC[C@H]1O[C@@H](N2C=NC3=C2N=CN=C3N)[C@H](O)[C@@H]1OP(=O)([O-])[O-]
- Phosphatidylcholine(22:6(4Z,7Z,10Z,13Z,16Z,19Z)/20:4(5Z,8Z,11Z,14Z)) (MNXM1093820; biggM:pc226n3204n6)
- CoA (MNXM727276; chebi:57287), C21H32N7O16P3S, charge -4, SMILES CC(C)(COP(=O)([O-])OP(=O)([O-])OC[C@H]1O[C@@H](N2C=NC3=C2N=CN=C3N)[C@H](O)[C@@H]1OP(=O)([O-])[O-])[C@@H](O)C(=O)NCCC(=O)NCCS

The same reaction in each source database:
- BiGG LPCAT_DHA_ARA_sn2_c (2-lysophosphatidylcholine O-acyl transferase (22:6(4Z,7Z,10Z,13Z,16Z,19Z)/20:4(5Z,8Z,11Z,14Z))): Coenzyme A + Phosphatidylcholine(22:6(4Z,7Z,10Z,13Z,16Z,19Z)/20:4(5Z,8Z,11Z,14Z)) = C20:4-CoA + 1-22:6(4Z,7Z,10Z,13Z,16Z,19Z)-2-lysophosphatidylcholine
